# C1y-C5x:*-*:C1y+C8y+O1a-C5x+C8y+O5x; C1y-C5x:*-*:C1y+C8y+O1a-C5x+C8y+O5x
KEGG reaction class RC01061 (atom-type changes at the reaction centre, the different atoms and the matched atoms)

## Substrate-product pairs
Acenaphthenequinone / (+/-)-trans-Acenaphthene-1,2-diol

## Reactions
(+/-)-trans-Acenaphthene-1,2-diol + 2 NADP+ <=> Acenaphthenequinone + 2 NADPH + 2 H+ (R04059)
